Hmgb1: innate immunity interactions
Curated in InnateDB. Organism: Mus musculus.

- Cd24a interacts with Hmgb1 (physical association; Hmgb1 dna). coimmunoprecipitation, spleen, PMID 19264983
- Cxcl12 interacts with Hmgb1 (physical association; Hmgb1 dna). solid phase assay, macrophage, bone marrow, PMID 19414537
- Hmgb1 interacts with Il5 (physical association; Il5 dna). electrophoretic mobility supershift assay, lymphocyte, T-lymphocyte, PMID 10582349
- Hmgb1 interacts with Tlr2 (physical association). fluorescent resonance energy transfer, macrophage, PMID 16267105; anti bait coimmunoprecipitation, macrophage, PMID 16267105
- Klf4 interacts with Hmgb1 (transcriptional regulation; Hmgb1 dna). electrophoretic mobility supershift assay, macrophage, ascites, PMID 18197146
- SIGLEC10 interacts with Hmgb1 (physical association; Hmgb1 dna). coimmunoprecipitation, spleen, PMID 19264983
- Sell interacts with Hmgb1 (physical association). affinity chromatography technology, lymphocyte, lymph node, PMID 11706008
- Siglecg interacts with Hmgb1 (physical association; Hmgb1 dna). coimmunoprecipitation, spleen, PMID 19264983
- Srebf1 interacts with Hmgb1 (physical association; Hmgb1 dna). far western blotting, hepatocyte, liver, PMID 16040616; coimmunoprecipitation, hepatocyte, liver, PMID 16040616
- Srebf1 physically interacts with Hmgb1 (physical interaction; Hmgb1 dna). pull down, PMID 16040616
- Tlr9 physically interacts with Hmgb1 (physical interaction). coimmunoprecipitation, splenocyte, PMID 17548579